iron(2+) (Homo sapiens): relations recorded in Recon X
These relations were computed from reaction records, so a cited paper may support only one of the underlying steps.

iron(2+) is produced from L-ascorbate [PMID 11230685, 12755454]; ferroheme b [PMID 16356137]; iron(3+) [PMID 2154449, 9162052, 9722559, 11230685, 12755454, 16227996 and 6 more].
iron(2+) is used to produce ferroheme b [PMID 7983009]; iron(3+) [PMID 199619, 2154449, 8299992, 8695634, 8942986, 9162052 and 8 more].
iron(2+) reacts with protoporphyrinate [PMID 7983009].